Pathway figure: CP-derived RONS promote cancer cell autophagy and death by activating the mitogen-activated protein kinase (MAPK) family signalling pathways
Paper: Comparing Redox and Intracellular Signalling Responses to Cold Plasma in Wound Healing and Cancer. Adrian I. Abdo, et al. Curr Issues Mol Biol. 2024 May;46(5). PMC11120013, F4
Text mining of the figure suggests these Homo sapiens genes: CP, ATG5, BCL2, BAX, GSDME

Caption: CP-derived RONS promote cancer cell autophagy and death by activating the mitogen-activated protein kinase (MAPK) family signalling pathways. RONS activating JNK and extracellular signal-related kinases 1/2 (ERK1/2) pathways leads to autophagosome formation and autophagy, while JNK and p38 also potentiate apoptosis via both intrinsic and extrinsic pathways of p53. Cancer cells that highly express gasdermin E (GSDME) also undergo pyroptosis
